Organism: Shigella flexneri

Member: o-succinylbenzoate synthase, gene menC (SF2340), UniProt Q83QT6, EC 4.2.1.113
  (1R,6R)-6-hydroxy-2-succinyl-cyclohexa-2,4-diene-1-carboxylate = 2-succinylbenzoate + H2O [RHEA:10196]
  Cofactors: a divalent metal cation
  Function: Converts 2-succinyl-6-hydroxy-2,4-cyclohexadiene-1-carboxylate (SHCHC) to 2-succinylbenzoate (OSB).
  Evidence for the pathway: by sequence model
Member: 2-succinyl-5-enolpyruvyl-6-hydroxy-3-cyclohexene-1-carboxylate synthase, gene menD (SF2343), UniProt Q821B0, EC 2.2.1.9
  isochorismate + 2-oxoglutarate + H(+) = 5-enolpyruvoyl-6-hydroxy-2-succinyl-cyclohex-3-ene-1-carboxylate + CO2 [RHEA:25593]
  Cofactors: Mg(2+), Mn(2+), thiamine diphosphate
  Function: Catalyzes the thiamine diphosphate-dependent decarboxylation of 2-oxoglutarate and the subsequent addition of the resulting succinic semialdehyde-thiamine pyrophosphate anion to isochorismate to yield 2-succinyl-5-enolpyruvyl-6-hydroxy-3-cyclohexene-1-carboxylate (SEPHCHC).
  Evidence for the pathway: by sequence model
Member: 2-succinyl-6-hydroxy-2,4-cyclohexadiene-1-carboxylate synthase, gene menH (SF2342), UniProt Q83QT4, EC 4.2.99.20
  5-enolpyruvoyl-6-hydroxy-2-succinyl-cyclohex-3-ene-1-carboxylate = (1R,6R)-6-hydroxy-2-succinyl-cyclohexa-2,4-diene-1-carboxylate + pyruvate [RHEA:25597]
  Evidence for the pathway: by sequence model

Sub-pathway: menaquinol from 1,4-dihydroxy-2-naphthoate
Step 2 of 2: Ubiquinone/menaquinone biosynthesis C-methyltransferase UbiE, gene ubiE (SF3911), UniProt P0A889, EC 2.1.1.163, 2.1.1.201
  a 2-demethylmenaquinol + S-adenosyl-L-methionine = a menaquinol + S-adenosyl-L-homocysteine + H(+) [RHEA:42640]
  a 2-methoxy-6-(all-trans-polyprenyl)benzene-1,4-diol + S-adenosyl-L-methionine = a 5-methoxy-2-methyl-3-(all-trans-polyprenyl)benzene-1,4-diol + S-adenosyl-L-homocysteine + H(+) [RHEA:28286]
  Evidence for the pathway: by sequence model

Pathway: menaquinone biosynthesis (quinol/quinone metabolism) in Shigella flexneri.
